MNXR164398: flavanone 2-hydroxylase

Reaction: a reduced flavin (MNXM728238) + a flavanone (MNXM730000) + O2 (MNXM735438) = an oxidized flavin (MNXM729100) + a 2-hydroxyflavanone (MNXM743740) + H2O (WATER)
Not balanced or not checked.
EC numbers: 1.14.14.162 (flavanone 2-hydroxylase)

The same reaction in each source database:
- MetaCyc RXN-19645: a flavanone + a reduced [NADPH-hemoprotein reductase] + dioxygen => a 2-hydroxyflavanone + an oxidized [NADPH-hemoprotein reductase] + H2O
